One subsystem of iCHOv1, a genome-scale metabolic model of Cricetulus griseus: 1433 reactions and 225 genes (part 2 of 9).

141. Resistance-Nodulation-Cell Division (RND) TCDB:2.A.60.1.5
   Bilirubin monoglucuronide [extracellular space] + Reduced glutathione [cytosol] + Bicarbonate [cytosol] ⇌ Bilirubin monoglucuronide [cytosol] + Reduced glutathione [extracellular space] + Bicarbonate [extracellular space]
   MetaNetX MNXR106099

142. Bilirubin monoglucuronide transport via bicarbonate countertransport
   Bilirubin monoglucuronide [extracellular space] + Bicarbonate [cytosol] ⇌ Bilirubin monoglucuronide [cytosol] + Bicarbonate [extracellular space]
   Genes: Slco1b3
   MetaNetX MNXR96255

143. Bilirubin monoglucuronide transport MDR
   ATP [cytosol] + Bilirubin monoglucuronide [cytosol] + H2O [cytosol] → ADP [cytosol] + Bilirubin monoglucuronide [extracellular space] + H+ [cytosol] + Phosphate [cytosol]
   Genes: Abcc2 or Abcc1
   MetaNetX MNXR96256

144. Resistance-Nodulation-Cell Division (RND) TCDB:2.A.60.1.5
   Glutathionyl-leuc4 [cytosol] + Bilirubin monoglucuronide [extracellular space] + Bicarbonate [cytosol] ⇌ Glutathionyl-leuc4 [extracellular space] + Bilirubin monoglucuronide [cytosol] + Bicarbonate [extracellular space]
   MetaNetX MNXR106151

145. Resistance-Nodulation-Cell Division (RND) TCDB:2.A.60.1.14
   Glutathionyl-leuc4 [cytosol] + Sulfochenodeoxycholate [extracellular space] + Bicarbonate [cytosol] ⇌ Glutathionyl-leuc4 [extracellular space] + Sulfochenodeoxycholate [cytosol] + Bicarbonate [extracellular space]
   MetaNetX MNXR106087

146. Resistance-Nodulation-Cell Division (RND) TCDB:2.A.60.1.14
   Glutathionyl-leuc4 [cytosol] + Glycocholate [extracellular space] + Bicarbonate [cytosol] ⇌ Glutathionyl-leuc4 [extracellular space] + Glycocholate [cytosol] + Bicarbonate [extracellular space]
   MetaNetX MNXR106051

147. Resistance-Nodulation-Cell Division (RND) TCDB:2.A.60.1.14
   Glutathionyl-leuc4 [cytosol] + Bicarbonate [cytosol] + L-Thyroxine [extracellular space] ⇌ Glutathionyl-leuc4 [extracellular space] + Bicarbonate [extracellular space] + L-Thyroxine [cytosol]
   MetaNetX MNXR106103

148. Resistance-Nodulation-Cell Division (RND) TCDB:2.A.60.1.14
   Glutathionyl-leuc4 [cytosol] + Bicarbonate [cytosol] + Triiodothyronine [extracellular space] ⇌ Glutathionyl-leuc4 [extracellular space] + Bicarbonate [extracellular space] + Triiodothyronine [cytosol]
   MetaNetX MNXR106106

149. Resistance-Nodulation-Cell Division (RND) TCDB:2.A.60.1.5
   Glutathionyl-leuc4 [cytosol] + Bicarbonate [cytosol] + W-hydroxyl arachidonic acid [extracellular space] ⇌ Glutathionyl-leuc4 [extracellular space] + Bicarbonate [extracellular space] + W-hydroxyl arachidonic acid [cytosol]
   MetaNetX MNXR106133

150. Resistance-Nodulation-Cell Division (RND) TCDB:2.A.60.1.14
   Glutathionyl-leuc4 [cytosol] + Bicarbonate [cytosol] + Prostaglandin E2 [extracellular space] ⇌ Glutathionyl-leuc4 [extracellular space] + Bicarbonate [extracellular space] + Prostaglandin E2 [cytosol]
   MetaNetX MNXR106112

151. Resistance-Nodulation-Cell Division (RND) TCDB:2.A.60.1.5
   Glutathionyl-leuc4 [cytosol] + Arachidonic acid [extracellular space] + Bicarbonate [cytosol] ⇌ Glutathionyl-leuc4 [extracellular space] + Arachidonic acid [cytosol] + Bicarbonate [extracellular space]
   MetaNetX MNXR106115

152. Resistance-Nodulation-Cell Division (RND) TCDB:2.A.60.1.5
   Glutathionyl-leuc4 [cytosol] + Bicarbonate [cytosol] + Leukotriene A4 cytosol [extracellular space] ⇌ Glutathionyl-leuc4 [extracellular space] + Bicarbonate [extracellular space] + Leukotriene A4 cytosol [cytosol]
   MetaNetX MNXR106139

153. Resistance-Nodulation-Cell Division (RND) TCDB:2.A.60.1.5
   Glutathionyl-leuc4 [cytosol] + Bicarbonate [cytosol] + Leukotriene B4(1-) [extracellular space] ⇌ Glutathionyl-leuc4 [extracellular space] + Bicarbonate [extracellular space] + Leukotriene B4(1-) [cytosol]
   MetaNetX MNXR106142

154. Resistance-Nodulation-Cell Division (RND) TCDB:2.A.60.1.5
   Glutathionyl-leuc4 [cytosol] + Bicarbonate [cytosol] + Leukotriene E4 cytosol [extracellular space] ⇌ Glutathionyl-leuc4 [extracellular space] + Bicarbonate [extracellular space] + Leukotriene E4 cytosol [cytosol]
   MetaNetX MNXR106145

155. Resistance-Nodulation-Cell Division (RND) TCDB:2.A.60.1.5
   Glutathionyl-leuc4 [cytosol] + Bicarbonate [cytosol] + Leukotriene C4 ER [extracellular space] ⇌ Glutathionyl-leuc4 [extracellular space] + Bicarbonate [extracellular space] + Leukotriene C4 ER [cytosol]
   MetaNetX MNXR106118

156. Resistance-Nodulation-Cell Division (RND) TCDB:2.A.60.1.5
   Glutathionyl-leuc4 [cytosol] + Bicarbonate [cytosol] + Leukotriene F4 cytosol [extracellular space] ⇌ Glutathionyl-leuc4 [extracellular space] + Bicarbonate [extracellular space] + Leukotriene F4 cytosol [cytosol]
   MetaNetX MNXR106148

157. Resistance-Nodulation-Cell Division (RND) TCDB:2.A.60.1.5
   Glutathionyl-leuc4 [cytosol] + Estrone 3-sulfate [extracellular space] + Bicarbonate [cytosol] ⇌ Glutathionyl-leuc4 [extracellular space] + Estrone 3-sulfate [cytosol] + Bicarbonate [extracellular space]
   MetaNetX MNXR106121

158. Resistance-Nodulation-Cell Division (RND) TCDB:2.A.60.1.5
   Glutathionyl-leuc4 [cytosol] + Dehydroepiandrosterone sulfate [extracellular space] + Bicarbonate [cytosol] ⇌ Glutathionyl-leuc4 [extracellular space] + Dehydroepiandrosterone sulfate [cytosol] + Bicarbonate [extracellular space]
   MetaNetX MNXR106124

159. Resistance-Nodulation-Cell Division (RND) TCDB:2.A.60.1.5
   Glutathionyl-leuc4 [cytosol] + Prostaglandin A1(1-) [extracellular space] + Bicarbonate [cytosol] ⇌ Glutathionyl-leuc4 [extracellular space] + Prostaglandin A1(1-) [cytosol] + Bicarbonate [extracellular space]
   MetaNetX MNXR106154

160. Resistance-Nodulation-Cell Division (RND) TCDB:2.A.60.1.5
   Glutathionyl-leuc4 [cytosol] + Bicarbonate [cytosol] + Leukotriene D4 ER [extracellular space] ⇌ Glutathionyl-leuc4 [extracellular space] + Bicarbonate [extracellular space] + Leukotriene D4 ER [cytosol]
   MetaNetX MNXR106130

161. Resistance-Nodulation-Cell Division (RND) TCDB:2.A.60.1.5
   Glutathionyl-leuc4 [cytosol] + Prostaglandin A2 [extracellular space] + Bicarbonate [cytosol] ⇌ Glutathionyl-leuc4 [extracellular space] + Prostaglandin A2 [cytosol] + Bicarbonate [extracellular space]
   MetaNetX MNXR106157

162. Resistance-Nodulation-Cell Division (RND) TCDB:2.A.60.1.5
   Glutathionyl-leuc4 [cytosol] + Prostaglandin-b1 [extracellular space] + Bicarbonate [cytosol] ⇌ Glutathionyl-leuc4 [extracellular space] + Prostaglandin-b1 [cytosol] + Bicarbonate [extracellular space]
   MetaNetX MNXR106160

163. Resistance-Nodulation-Cell Division (RND) TCDB:2.A.60.1.5
   Glutathionyl-leuc4 [cytosol] + Prostaglandin-b2 [extracellular space] + Bicarbonate [cytosol] ⇌ Glutathionyl-leuc4 [extracellular space] + Prostaglandin-b2 [cytosol] + Bicarbonate [extracellular space]
   MetaNetX MNXR106163

164. Resistance-Nodulation-Cell Division (RND) TCDB:2.A.60.1.5
   Glutathionyl-leuc4 [cytosol] + Prostaglandin C1(1-) [extracellular space] + Bicarbonate [cytosol] ⇌ Glutathionyl-leuc4 [extracellular space] + Prostaglandin C1(1-) [cytosol] + Bicarbonate [extracellular space]
   MetaNetX MNXR106166

165. Resistance-Nodulation-Cell Division (RND) TCDB:2.A.60.1.5
   Glutathionyl-leuc4 [cytosol] + Prostaglandin-c2 [extracellular space] + Bicarbonate [cytosol] ⇌ Glutathionyl-leuc4 [extracellular space] + Prostaglandin-c2 [cytosol] + Bicarbonate [extracellular space]
   MetaNetX MNXR106169

166. Resistance-Nodulation-Cell Division (RND) TCDB:2.A.60.1.5
   Glutathionyl-leuc4 [cytosol] + Prostaglandin-d1 [extracellular space] + Bicarbonate [cytosol] ⇌ Glutathionyl-leuc4 [extracellular space] + Prostaglandin-d1 [cytosol] + Bicarbonate [extracellular space]
   MetaNetX MNXR106172

167. Resistance-Nodulation-Cell Division (RND) TCDB:2.A.60.1.5
   Glutathionyl-leuc4 [cytosol] + Bicarbonate [cytosol] + Prostaglandin D2 [extracellular space] ⇌ Glutathionyl-leuc4 [extracellular space] + Bicarbonate [extracellular space] + Prostaglandin D2 [cytosol]
   MetaNetX MNXR106175

168. Resistance-Nodulation-Cell Division (RND) TCDB:2.A.60.1.5
   Glutathionyl-leuc4 [cytosol] + Prostaglandin-d3 [extracellular space] + Bicarbonate [cytosol] ⇌ Glutathionyl-leuc4 [extracellular space] + Prostaglandin-d3 [cytosol] + Bicarbonate [extracellular space]
   MetaNetX MNXR106178

169. Resistance-Nodulation-Cell Division (RND) TCDB:2.A.60.1.5
   Glutathionyl-leuc4 [cytosol] + Bicarbonate [cytosol] + Prostaglandin E1 [extracellular space] ⇌ Glutathionyl-leuc4 [extracellular space] + Bicarbonate [extracellular space] + Prostaglandin E1 [cytosol]
   MetaNetX MNXR106181

170. Resistance-Nodulation-Cell Division (RND) TCDB:2.A.60.1.5
   Glutathionyl-leuc4 [cytosol] + Prostaglandin E3 [extracellular space] + Bicarbonate [cytosol] ⇌ Glutathionyl-leuc4 [extracellular space] + Prostaglandin E3 [cytosol] + Bicarbonate [extracellular space]
   MetaNetX MNXR106184

171. Resistance-Nodulation-Cell Division (RND) TCDB:2.A.60.1.5
   Glutathionyl-leuc4 [cytosol] + Prostaglandin-f1alpha [extracellular space] + Bicarbonate [cytosol] ⇌ Glutathionyl-leuc4 [extracellular space] + Prostaglandin-f1alpha [cytosol] + Bicarbonate [extracellular space]
   MetaNetX MNXR106187

172. Resistance-Nodulation-Cell Division (RND) TCDB:2.A.60.1.5
   Glutathionyl-leuc4 [cytosol] + Bicarbonate [cytosol] + Prostaglandin F2alpha [extracellular space] ⇌ Glutathionyl-leuc4 [extracellular space] + Bicarbonate [extracellular space] + Prostaglandin F2alpha [cytosol]
   MetaNetX MNXR106190

173. Resistance-Nodulation-Cell Division (RND) TCDB:2.A.60.1.5
   Glutathionyl-leuc4 [cytosol] + Prostaglandin-f2beta [extracellular space] + Bicarbonate [cytosol] ⇌ Glutathionyl-leuc4 [extracellular space] + Prostaglandin-f2beta [cytosol] + Bicarbonate [extracellular space]
   MetaNetX MNXR106193

174. Resistance-Nodulation-Cell Division (RND) TCDB:2.A.60.1.5
   Glutathionyl-leuc4 [cytosol] + Prostaglandin-g2 [extracellular space] + Bicarbonate [cytosol] ⇌ Glutathionyl-leuc4 [extracellular space] + Prostaglandin-g2 [cytosol] + Bicarbonate [extracellular space]
   MetaNetX MNXR106196

175. Resistance-Nodulation-Cell Division (RND) TCDB:2.A.60.1.5
   Glutathionyl-leuc4 [cytosol] + Bicarbonate [cytosol] + Prostaglandin H2 [extracellular space] ⇌ Glutathionyl-leuc4 [extracellular space] + Bicarbonate [extracellular space] + Prostaglandin H2 [cytosol]
   MetaNetX MNXR106199

176. Resistance-Nodulation-Cell Division (RND) TCDB:2.A.60.1.5
   Glutathionyl-leuc4 [cytosol] + Bicarbonate [cytosol] + Prostaglandin I2 [extracellular space] ⇌ Glutathionyl-leuc4 [extracellular space] + Bicarbonate [extracellular space] + Prostaglandin I2 [cytosol]
   MetaNetX MNXR106202

177. Resistance-Nodulation-Cell Division (RND) TCDB:2.A.60.1.14
   Glutathionyl-leuc4 [extracellular space] + Bicarbonate [extracellular space] + Histamine extracellular [cytosol] ⇌ Glutathionyl-leuc4 [cytosol] + Bicarbonate [cytosol] + Histamine extracellular [extracellular space]
   MetaNetX MNXR106297

178. ATP-binding Cassette (ABC) TCDB:3.A.1.208.15
   Glutathionyl-leuc4 [cytosol] + ATP [cytosol] + H2O [cytosol] → Glutathionyl-leuc4 [extracellular space] + ADP [cytosol] + 2 H+ [cytosol] + Phosphate [cytosol]
   MetaNetX MNXR105501

179. Resistance-Nodulation-Cell Division (RND) TCDB:2.A.60.1.14
   Glutathionyl-leuc4 [extracellular space] + Bicarbonate [extracellular space] + Norepinephrine [cytosol] ⇌ Glutathionyl-leuc4 [cytosol] + Bicarbonate [cytosol] + Norepinephrine [extracellular space]
   MetaNetX MNXR106300

180. Resistance-Nodulation-Cell Division (RND) TCDB:2.A.60.1.14
   Glutathionyl-leuc4 [extracellular space] + Bicarbonate [extracellular space] + Serotonin [cytosol] ⇌ Glutathionyl-leuc4 [cytosol] + Bicarbonate [cytosol] + Serotonin [extracellular space]
   MetaNetX MNXR106303

181. Resistance-Nodulation-Cell Division (RND) TCDB:2.A.60.1.14
   Glutathionyl-leuc4 [extracellular space] + Acetylcholine [cytosol] + Bicarbonate [extracellular space] ⇌ Glutathionyl-leuc4 [cytosol] + Acetylcholine [extracellular space] + Bicarbonate [cytosol]
   MetaNetX MNXR106306

182. Resistance-Nodulation-Cell Division (RND) TCDB:2.A.60.1.14
   Glutathionyl-leuc4 [extracellular space] + Dopamine [cytosol] + Bicarbonate [extracellular space] ⇌ Glutathionyl-leuc4 [cytosol] + Dopamine [extracellular space] + Bicarbonate [cytosol]
   MetaNetX MNXR106309

183. DOPAt4 LPAREN 2 RPAREN r
   Dopamine [extracellular space] + 2 Sodium [extracellular space] ⇌ Dopamine [cytosol] + 2 Sodium [cytosol]
   Genes: Slc6a2 or LOC100774258
   MetaNetX MNXR97757

184. Dopamine secretion via secretory vesicle (ATP driven)
   2 ATP [cytosol] + 3 Dopamine [cytosol] + 2 H2O [cytosol] → 2 ADP [cytosol] + 3 Dopamine [extracellular space] + 2 H+ [cytosol] + 2 Phosphate [cytosol]
   Genes: Slc18a1 or Slc18a2
   MetaNetX MNXR97756

185. Dopamine uniport
   Dopamine [extracellular space] ⇌ Dopamine [cytosol]
   Genes: Slc22a2
   MetaNetX MNXR97758

186. Resistance-Nodulation-Cell Division (RND) TCDB:2.A.60.1.14
   Dopamine [extracellular space] + Reduced glutathione [cytosol] + Bicarbonate [cytosol] ⇌ Dopamine [cytosol] + Reduced glutathione [extracellular space] + Bicarbonate [extracellular space]
   MetaNetX MNXR106209

187. Resistance-Nodulation-Cell Division (RND) TCDB:2.A.60.1.14
   S-glutathionyl-2-4-dinitrobenzene [extracellular space] + Dopamine [cytosol] + Bicarbonate [extracellular space] ⇌ S-glutathionyl-2-4-dinitrobenzene [cytosol] + Dopamine [extracellular space] + Bicarbonate [cytosol]
   MetaNetX MNXR106310

188. ATP-binding Cassette (ABC) TCDB:3.A.1.208.15
   S-glutathionyl-2-4-dinitrobenzene [cytosol] + ATP [cytosol] + H2O [cytosol] → S-glutathionyl-2-4-dinitrobenzene [extracellular space] + ADP [cytosol] + 2 H+ [cytosol] + Phosphate [cytosol]
   MetaNetX MNXR105502

189. Resistance-Nodulation-Cell Division (RND) TCDB:2.A.60.1.14
   S-glutathionyl-2-4-dinitrobenzene [cytosol] + Sulfochenodeoxycholate [extracellular space] + Bicarbonate [cytosol] ⇌ S-glutathionyl-2-4-dinitrobenzene [extracellular space] + Sulfochenodeoxycholate [cytosol] + Bicarbonate [extracellular space]
   MetaNetX MNXR106088

190. Resistance-Nodulation-Cell Division (RND) TCDB:2.A.60.1.14
   S-glutathionyl-2-4-dinitrobenzene [cytosol] + Cholate c [extracellular space] + Bicarbonate [cytosol] ⇌ S-glutathionyl-2-4-dinitrobenzene [extracellular space] + Cholate c [cytosol] + Bicarbonate [extracellular space]
   MetaNetX MNXR106049

191. Resistance-Nodulation-Cell Division (RND) TCDB:2.A.60.1.14
   S-glutathionyl-2-4-dinitrobenzene [cytosol] + Bilirubin cytosol [extracellular space] + Bicarbonate [cytosol] ⇌ S-glutathionyl-2-4-dinitrobenzene [extracellular space] + Bilirubin cytosol [cytosol] + Bicarbonate [extracellular space]
   MetaNetX MNXR106101

192. Resistance-Nodulation-Cell Division (RND) TCDB:2.A.60.1.14
   S-glutathionyl-2-4-dinitrobenzene [cytosol] + Bicarbonate [cytosol] + L-Thyroxine [extracellular space] ⇌ S-glutathionyl-2-4-dinitrobenzene [extracellular space] + Bicarbonate [extracellular space] + L-Thyroxine [cytosol]
   MetaNetX MNXR106104

193. Resistance-Nodulation-Cell Division (RND) TCDB:2.A.60.1.5
   S-glutathionyl-2-4-dinitrobenzene [cytosol] + Bicarbonate [cytosol] + W-hydroxyl arachidonic acid [extracellular space] ⇌ S-glutathionyl-2-4-dinitrobenzene [extracellular space] + Bicarbonate [extracellular space] + W-hydroxyl arachidonic acid [cytosol]
   MetaNetX MNXR106134

194. Resistance-Nodulation-Cell Division (RND) TCDB:2.A.60.1.14
   S-glutathionyl-2-4-dinitrobenzene [cytosol] + Bicarbonate [cytosol] + Triiodothyronine [extracellular space] ⇌ S-glutathionyl-2-4-dinitrobenzene [extracellular space] + Bicarbonate [extracellular space] + Triiodothyronine [cytosol]
   MetaNetX MNXR106107

195. Resistance-Nodulation-Cell Division (RND) TCDB:2.A.60.1.14
   S-glutathionyl-2-4-dinitrobenzene [cytosol] + Bicarbonate [cytosol] + Prostaglandin E2 [extracellular space] ⇌ S-glutathionyl-2-4-dinitrobenzene [extracellular space] + Bicarbonate [extracellular space] + Prostaglandin E2 [cytosol]
   MetaNetX MNXR106113

196. Resistance-Nodulation-Cell Division (RND) TCDB:2.A.60.1.5
   S-glutathionyl-2-4-dinitrobenzene [cytosol] + Arachidonic acid [extracellular space] + Bicarbonate [cytosol] ⇌ S-glutathionyl-2-4-dinitrobenzene [extracellular space] + Arachidonic acid [cytosol] + Bicarbonate [extracellular space]
   MetaNetX MNXR106116

197. Resistance-Nodulation-Cell Division (RND) TCDB:2.A.60.1.5
   S-glutathionyl-2-4-dinitrobenzene [cytosol] + Bicarbonate [cytosol] + Leukotriene A4 cytosol [extracellular space] ⇌ S-glutathionyl-2-4-dinitrobenzene [extracellular space] + Bicarbonate [extracellular space] + Leukotriene A4 cytosol [cytosol]
   MetaNetX MNXR106140

198. Resistance-Nodulation-Cell Division (RND) TCDB:2.A.60.1.5
   S-glutathionyl-2-4-dinitrobenzene [cytosol] + Bicarbonate [cytosol] + Leukotriene B4(1-) [extracellular space] ⇌ S-glutathionyl-2-4-dinitrobenzene [extracellular space] + Bicarbonate [extracellular space] + Leukotriene B4(1-) [cytosol]
   MetaNetX MNXR106143

199. Resistance-Nodulation-Cell Division (RND) TCDB:2.A.60.1.5
   S-glutathionyl-2-4-dinitrobenzene [cytosol] + Bicarbonate [cytosol] + Leukotriene E4 cytosol [extracellular space] ⇌ S-glutathionyl-2-4-dinitrobenzene [extracellular space] + Bicarbonate [extracellular space] + Leukotriene E4 cytosol [cytosol]
   MetaNetX MNXR106146

200. Resistance-Nodulation-Cell Division (RND) TCDB:2.A.60.1.5
   S-glutathionyl-2-4-dinitrobenzene [cytosol] + Bicarbonate [cytosol] + Leukotriene C4 ER [extracellular space] ⇌ S-glutathionyl-2-4-dinitrobenzene [extracellular space] + Bicarbonate [extracellular space] + Leukotriene C4 ER [cytosol]
   MetaNetX MNXR106119

201. Resistance-Nodulation-Cell Division (RND) TCDB:2.A.60.1.5
   S-glutathionyl-2-4-dinitrobenzene [cytosol] + Estrone 3-sulfate [extracellular space] + Bicarbonate [cytosol] ⇌ S-glutathionyl-2-4-dinitrobenzene [extracellular space] + Estrone 3-sulfate [cytosol] + Bicarbonate [extracellular space]
   MetaNetX MNXR106122

202. Resistance-Nodulation-Cell Division (RND) TCDB:2.A.60.1.5
   S-glutathionyl-2-4-dinitrobenzene [cytosol] + Dehydroepiandrosterone sulfate [extracellular space] + Bicarbonate [cytosol] ⇌ S-glutathionyl-2-4-dinitrobenzene [extracellular space] + Dehydroepiandrosterone sulfate [cytosol] + Bicarbonate [extracellular space]
   MetaNetX MNXR106125

203. Resistance-Nodulation-Cell Division (RND) TCDB:2.A.60.1.5
   S-glutathionyl-2-4-dinitrobenzene [cytosol] + Bicarbonate [cytosol] + Leukotriene F4 cytosol [extracellular space] ⇌ S-glutathionyl-2-4-dinitrobenzene [extracellular space] + Bicarbonate [extracellular space] + Leukotriene F4 cytosol [cytosol]
   MetaNetX MNXR106149

204. Resistance-Nodulation-Cell Division (RND) TCDB:2.A.60.1.5
   S-glutathionyl-2-4-dinitrobenzene [cytosol] + Bilirubin monoglucuronide [extracellular space] + Bicarbonate [cytosol] ⇌ S-glutathionyl-2-4-dinitrobenzene [extracellular space] + Bilirubin monoglucuronide [cytosol] + Bicarbonate [extracellular space]
   MetaNetX MNXR106152

205. Resistance-Nodulation-Cell Division (RND) TCDB:2.A.60.1.5
   S-glutathionyl-2-4-dinitrobenzene [cytosol] + Bilirubin beta-diglucuronide [extracellular space] + Bicarbonate [cytosol] ⇌ S-glutathionyl-2-4-dinitrobenzene [extracellular space] + Bilirubin beta-diglucuronide [cytosol] + Bicarbonate [extracellular space]
   MetaNetX MNXR106128

206. Resistance-Nodulation-Cell Division (RND) TCDB:2.A.60.1.5
   S-glutathionyl-2-4-dinitrobenzene [cytosol] + Bicarbonate [cytosol] + Leukotriene D4 ER [extracellular space] ⇌ S-glutathionyl-2-4-dinitrobenzene [extracellular space] + Bicarbonate [extracellular space] + Leukotriene D4 ER [cytosol]
   MetaNetX MNXR106131

207. Resistance-Nodulation-Cell Division (RND) TCDB:2.A.60.1.5
   S-glutathionyl-2-4-dinitrobenzene [cytosol] + Prostaglandin A1(1-) [extracellular space] + Bicarbonate [cytosol] ⇌ S-glutathionyl-2-4-dinitrobenzene [extracellular space] + Prostaglandin A1(1-) [cytosol] + Bicarbonate [extracellular space]
   MetaNetX MNXR106155

208. Resistance-Nodulation-Cell Division (RND) TCDB:2.A.60.1.5
   S-glutathionyl-2-4-dinitrobenzene [cytosol] + Prostaglandin A2 [extracellular space] + Bicarbonate [cytosol] ⇌ S-glutathionyl-2-4-dinitrobenzene [extracellular space] + Prostaglandin A2 [cytosol] + Bicarbonate [extracellular space]
   MetaNetX MNXR106158

209. Resistance-Nodulation-Cell Division (RND) TCDB:2.A.60.1.5
   S-glutathionyl-2-4-dinitrobenzene [cytosol] + Prostaglandin-b1 [extracellular space] + Bicarbonate [cytosol] ⇌ S-glutathionyl-2-4-dinitrobenzene [extracellular space] + Prostaglandin-b1 [cytosol] + Bicarbonate [extracellular space]
   MetaNetX MNXR106161

210. Resistance-Nodulation-Cell Division (RND) TCDB:2.A.60.1.5
   S-glutathionyl-2-4-dinitrobenzene [cytosol] + Prostaglandin-b2 [extracellular space] + Bicarbonate [cytosol] ⇌ S-glutathionyl-2-4-dinitrobenzene [extracellular space] + Prostaglandin-b2 [cytosol] + Bicarbonate [extracellular space]
   MetaNetX MNXR106164

211. Resistance-Nodulation-Cell Division (RND) TCDB:2.A.60.1.5
   S-glutathionyl-2-4-dinitrobenzene [cytosol] + Prostaglandin C1(1-) [extracellular space] + Bicarbonate [cytosol] ⇌ S-glutathionyl-2-4-dinitrobenzene [extracellular space] + Prostaglandin C1(1-) [cytosol] + Bicarbonate [extracellular space]
   MetaNetX MNXR106167

212. Resistance-Nodulation-Cell Division (RND) TCDB:2.A.60.1.5
   S-glutathionyl-2-4-dinitrobenzene [cytosol] + Prostaglandin-c2 [extracellular space] + Bicarbonate [cytosol] ⇌ S-glutathionyl-2-4-dinitrobenzene [extracellular space] + Prostaglandin-c2 [cytosol] + Bicarbonate [extracellular space]
   MetaNetX MNXR106170

213. Resistance-Nodulation-Cell Division (RND) TCDB:2.A.60.1.5
   S-glutathionyl-2-4-dinitrobenzene [cytosol] + Prostaglandin-d1 [extracellular space] + Bicarbonate [cytosol] ⇌ S-glutathionyl-2-4-dinitrobenzene [extracellular space] + Prostaglandin-d1 [cytosol] + Bicarbonate [extracellular space]
   MetaNetX MNXR106173

214. Resistance-Nodulation-Cell Division (RND) TCDB:2.A.60.1.5
   S-glutathionyl-2-4-dinitrobenzene [cytosol] + Bicarbonate [cytosol] + Prostaglandin D2 [extracellular space] ⇌ S-glutathionyl-2-4-dinitrobenzene [extracellular space] + Bicarbonate [extracellular space] + Prostaglandin D2 [cytosol]
   MetaNetX MNXR106176

215. Resistance-Nodulation-Cell Division (RND) TCDB:2.A.60.1.5
   S-glutathionyl-2-4-dinitrobenzene [cytosol] + Prostaglandin-d3 [extracellular space] + Bicarbonate [cytosol] ⇌ S-glutathionyl-2-4-dinitrobenzene [extracellular space] + Prostaglandin-d3 [cytosol] + Bicarbonate [extracellular space]
   MetaNetX MNXR106179

216. Resistance-Nodulation-Cell Division (RND) TCDB:2.A.60.1.5
   S-glutathionyl-2-4-dinitrobenzene [cytosol] + Bicarbonate [cytosol] + Prostaglandin E1 [extracellular space] ⇌ S-glutathionyl-2-4-dinitrobenzene [extracellular space] + Bicarbonate [extracellular space] + Prostaglandin E1 [cytosol]
   MetaNetX MNXR106182

217. Resistance-Nodulation-Cell Division (RND) TCDB:2.A.60.1.5
   S-glutathionyl-2-4-dinitrobenzene [cytosol] + Prostaglandin E3 [extracellular space] + Bicarbonate [cytosol] ⇌ S-glutathionyl-2-4-dinitrobenzene [extracellular space] + Prostaglandin E3 [cytosol] + Bicarbonate [extracellular space]
   MetaNetX MNXR106185

218. Resistance-Nodulation-Cell Division (RND) TCDB:2.A.60.1.5
   S-glutathionyl-2-4-dinitrobenzene [cytosol] + Prostaglandin-f1alpha [extracellular space] + Bicarbonate [cytosol] ⇌ S-glutathionyl-2-4-dinitrobenzene [extracellular space] + Prostaglandin-f1alpha [cytosol] + Bicarbonate [extracellular space]
   MetaNetX MNXR106188

219. Resistance-Nodulation-Cell Division (RND) TCDB:2.A.60.1.5
   S-glutathionyl-2-4-dinitrobenzene [cytosol] + Bicarbonate [cytosol] + Prostaglandin F2alpha [extracellular space] ⇌ S-glutathionyl-2-4-dinitrobenzene [extracellular space] + Bicarbonate [extracellular space] + Prostaglandin F2alpha [cytosol]
   MetaNetX MNXR106191

220. Resistance-Nodulation-Cell Division (RND) TCDB:2.A.60.1.5
   S-glutathionyl-2-4-dinitrobenzene [cytosol] + Prostaglandin-f2beta [extracellular space] + Bicarbonate [cytosol] ⇌ S-glutathionyl-2-4-dinitrobenzene [extracellular space] + Prostaglandin-f2beta [cytosol] + Bicarbonate [extracellular space]
   MetaNetX MNXR106194

221. Resistance-Nodulation-Cell Division (RND) TCDB:2.A.60.1.5
   S-glutathionyl-2-4-dinitrobenzene [cytosol] + Prostaglandin-g2 [extracellular space] + Bicarbonate [cytosol] ⇌ S-glutathionyl-2-4-dinitrobenzene [extracellular space] + Prostaglandin-g2 [cytosol] + Bicarbonate [extracellular space]
   MetaNetX MNXR106197

222. Resistance-Nodulation-Cell Division (RND) TCDB:2.A.60.1.5
   S-glutathionyl-2-4-dinitrobenzene [cytosol] + Bicarbonate [cytosol] + Prostaglandin H2 [extracellular space] ⇌ S-glutathionyl-2-4-dinitrobenzene [extracellular space] + Bicarbonate [extracellular space] + Prostaglandin H2 [cytosol]
   MetaNetX MNXR106200

223. Resistance-Nodulation-Cell Division (RND) TCDB:2.A.60.1.5
   S-glutathionyl-2-4-dinitrobenzene [cytosol] + Bicarbonate [cytosol] + Prostaglandin I2 [extracellular space] ⇌ S-glutathionyl-2-4-dinitrobenzene [extracellular space] + Bicarbonate [extracellular space] + Prostaglandin I2 [cytosol]
   MetaNetX MNXR106203

224. Resistance-Nodulation-Cell Division (RND) TCDB:2.A.60.1.14
   S-glutathionyl-2-4-dinitrobenzene [extracellular space] + Bicarbonate [extracellular space] + Histamine extracellular [cytosol] ⇌ S-glutathionyl-2-4-dinitrobenzene [cytosol] + Bicarbonate [cytosol] + Histamine extracellular [extracellular space]
   MetaNetX MNXR106298

225. Resistance-Nodulation-Cell Division (RND) TCDB:2.A.60.1.14
   S-glutathionyl-2-4-dinitrobenzene [extracellular space] + Bicarbonate [extracellular space] + Norepinephrine [cytosol] ⇌ S-glutathionyl-2-4-dinitrobenzene [cytosol] + Bicarbonate [cytosol] + Norepinephrine [extracellular space]
   MetaNetX MNXR106301

226. Resistance-Nodulation-Cell Division (RND) TCDB:2.A.60.1.14
   S-glutathionyl-2-4-dinitrobenzene [extracellular space] + Bicarbonate [extracellular space] + Serotonin [cytosol] ⇌ S-glutathionyl-2-4-dinitrobenzene [cytosol] + Bicarbonate [cytosol] + Serotonin [extracellular space]
   MetaNetX MNXR106304

227. Resistance-Nodulation-Cell Division (RND) TCDB:2.A.60.1.14
   S-glutathionyl-2-4-dinitrobenzene [extracellular space] + Acetylcholine [cytosol] + Bicarbonate [extracellular space] ⇌ S-glutathionyl-2-4-dinitrobenzene [cytosol] + Acetylcholine [extracellular space] + Bicarbonate [cytosol]
   MetaNetX MNXR106307

228. Major Facilitator(MFS) TCDB:2.A.1.19.1
   Acetylcholine [extracellular space] ⇌ Acetylcholine [cytosol]
   MetaNetX MNXR95267

229. Acetylcholine secretion via secretory vesicle (ATP driven)
   3 Acetylcholine [cytosol] + 2 ATP [cytosol] + 2 H2O [cytosol] → 3 Acetylcholine [extracellular space] + 2 ADP [cytosol] + 2 H+ [cytosol] + 2 Phosphate [cytosol]
   Genes: Slc18a3
   MetaNetX MNXR95266

230. Resistance-Nodulation-Cell Division (RND) TCDB:2.A.60.1.14
   Acetylcholine [extracellular space] + Reduced glutathione [cytosol] + Bicarbonate [cytosol] ⇌ Acetylcholine [cytosol] + Reduced glutathione [extracellular space] + Bicarbonate [extracellular space]
   MetaNetX MNXR106208

231. Resistance-Nodulation-Cell Division (RND) TCDB:2.A.60.1.14
   S-glutathionyl-ethacrynic-acid [extracellular space] + Acetylcholine [cytosol] + Bicarbonate [extracellular space] ⇌ S-glutathionyl-ethacrynic-acid [cytosol] + Acetylcholine [extracellular space] + Bicarbonate [cytosol]
   MetaNetX MNXR106308

232. ATP-binding Cassette (ABC) TCDB:3.A.1.208.15
   S-glutathionyl-ethacrynic-acid [cytosol] + ATP [cytosol] + H2O [cytosol] → S-glutathionyl-ethacrynic-acid [extracellular space] + ADP [cytosol] + 2 H+ [cytosol] + Phosphate [cytosol]
   MetaNetX MNXR105503

233. Resistance-Nodulation-Cell Division (RND) TCDB:2.A.60.1.14
   S-glutathionyl-ethacrynic-acid [cytosol] + Sulfochenodeoxycholate [extracellular space] + Bicarbonate [cytosol] ⇌ S-glutathionyl-ethacrynic-acid [extracellular space] + Sulfochenodeoxycholate [cytosol] + Bicarbonate [extracellular space]
   MetaNetX MNXR106089

234. Resistance-Nodulation-Cell Division (RND) TCDB:2.A.60.1.14
   S-glutathionyl-ethacrynic-acid [cytosol] + Cholate c [extracellular space] + Bicarbonate [cytosol] ⇌ S-glutathionyl-ethacrynic-acid [extracellular space] + Cholate c [cytosol] + Bicarbonate [extracellular space]
   MetaNetX MNXR106050

235. Resistance-Nodulation-Cell Division (RND) TCDB:2.A.60.1.14
   S-glutathionyl-ethacrynic-acid [cytosol] + Bilirubin cytosol [extracellular space] + Bicarbonate [cytosol] ⇌ S-glutathionyl-ethacrynic-acid [extracellular space] + Bilirubin cytosol [cytosol] + Bicarbonate [extracellular space]
   MetaNetX MNXR106102

236. Resistance-Nodulation-Cell Division (RND) TCDB:2.A.60.1.14
   S-glutathionyl-ethacrynic-acid [cytosol] + Bicarbonate [cytosol] + L-Thyroxine [extracellular space] ⇌ S-glutathionyl-ethacrynic-acid [extracellular space] + Bicarbonate [extracellular space] + L-Thyroxine [cytosol]
   MetaNetX MNXR106105

237. Resistance-Nodulation-Cell Division (RND) TCDB:2.A.60.1.5
   S-glutathionyl-ethacrynic-acid [cytosol] + Bicarbonate [cytosol] + W-hydroxyl arachidonic acid [extracellular space] ⇌ S-glutathionyl-ethacrynic-acid [extracellular space] + Bicarbonate [extracellular space] + W-hydroxyl arachidonic acid [cytosol]
   MetaNetX MNXR106135

238. Resistance-Nodulation-Cell Division (RND) TCDB:2.A.60.1.14
   S-glutathionyl-ethacrynic-acid [cytosol] + Bicarbonate [cytosol] + Triiodothyronine [extracellular space] ⇌ S-glutathionyl-ethacrynic-acid [extracellular space] + Bicarbonate [extracellular space] + Triiodothyronine [cytosol]
   MetaNetX MNXR106108

239. Resistance-Nodulation-Cell Division (RND) TCDB:2.A.60.1.14
   S-glutathionyl-ethacrynic-acid [cytosol] + Bicarbonate [cytosol] + Prostaglandin E2 [extracellular space] ⇌ S-glutathionyl-ethacrynic-acid [extracellular space] + Bicarbonate [extracellular space] + Prostaglandin E2 [cytosol]
   MetaNetX MNXR106114

240. Resistance-Nodulation-Cell Division (RND) TCDB:2.A.60.1.5
   S-glutathionyl-ethacrynic-acid [cytosol] + Bicarbonate [cytosol] + Leukotriene A4 cytosol [extracellular space] ⇌ S-glutathionyl-ethacrynic-acid [extracellular space] + Bicarbonate [extracellular space] + Leukotriene A4 cytosol [cytosol]
   MetaNetX MNXR106141

241. Resistance-Nodulation-Cell Division (RND) TCDB:2.A.60.1.5
   S-glutathionyl-ethacrynic-acid [cytosol] + Bicarbonate [cytosol] + Leukotriene B4(1-) [extracellular space] ⇌ S-glutathionyl-ethacrynic-acid [extracellular space] + Bicarbonate [extracellular space] + Leukotriene B4(1-) [cytosol]
   MetaNetX MNXR106144

242. Resistance-Nodulation-Cell Division (RND) TCDB:2.A.60.1.5
   S-glutathionyl-ethacrynic-acid [cytosol] + Arachidonic acid [extracellular space] + Bicarbonate [cytosol] ⇌ S-glutathionyl-ethacrynic-acid [extracellular space] + Arachidonic acid [cytosol] + Bicarbonate [extracellular space]
   MetaNetX MNXR106117

243. Resistance-Nodulation-Cell Division (RND) TCDB:2.A.60.1.5
   S-glutathionyl-ethacrynic-acid [cytosol] + Bicarbonate [cytosol] + Leukotriene C4 ER [extracellular space] ⇌ S-glutathionyl-ethacrynic-acid [extracellular space] + Bicarbonate [extracellular space] + Leukotriene C4 ER [cytosol]
   MetaNetX MNXR106120

244. Resistance-Nodulation-Cell Division (RND) TCDB:2.A.60.1.5
   S-glutathionyl-ethacrynic-acid [cytosol] + Bicarbonate [cytosol] + Leukotriene E4 cytosol [extracellular space] ⇌ S-glutathionyl-ethacrynic-acid [extracellular space] + Bicarbonate [extracellular space] + Leukotriene E4 cytosol [cytosol]
   MetaNetX MNXR106147

245. Resistance-Nodulation-Cell Division (RND) TCDB:2.A.60.1.5
   S-glutathionyl-ethacrynic-acid [cytosol] + Estrone 3-sulfate [extracellular space] + Bicarbonate [cytosol] ⇌ S-glutathionyl-ethacrynic-acid [extracellular space] + Estrone 3-sulfate [cytosol] + Bicarbonate [extracellular space]
   MetaNetX MNXR106123

246. Resistance-Nodulation-Cell Division (RND) TCDB:2.A.60.1.5
   S-glutathionyl-ethacrynic-acid [cytosol] + Bicarbonate [cytosol] + Leukotriene F4 cytosol [extracellular space] ⇌ S-glutathionyl-ethacrynic-acid [extracellular space] + Bicarbonate [extracellular space] + Leukotriene F4 cytosol [cytosol]
   MetaNetX MNXR106150

247. Resistance-Nodulation-Cell Division (RND) TCDB:2.A.60.1.5
   S-glutathionyl-ethacrynic-acid [cytosol] + Bilirubin monoglucuronide [extracellular space] + Bicarbonate [cytosol] ⇌ S-glutathionyl-ethacrynic-acid [extracellular space] + Bilirubin monoglucuronide [cytosol] + Bicarbonate [extracellular space]
   MetaNetX MNXR106153

248. Resistance-Nodulation-Cell Division (RND) TCDB:2.A.60.1.5
   S-glutathionyl-ethacrynic-acid [cytosol] + Dehydroepiandrosterone sulfate [extracellular space] + Bicarbonate [cytosol] ⇌ S-glutathionyl-ethacrynic-acid [extracellular space] + Dehydroepiandrosterone sulfate [cytosol] + Bicarbonate [extracellular space]
   MetaNetX MNXR106126

249. Resistance-Nodulation-Cell Division (RND) TCDB:2.A.60.1.5
   S-glutathionyl-ethacrynic-acid [cytosol] + Bilirubin beta-diglucuronide [extracellular space] + Bicarbonate [cytosol] ⇌ S-glutathionyl-ethacrynic-acid [extracellular space] + Bilirubin beta-diglucuronide [cytosol] + Bicarbonate [extracellular space]
   MetaNetX MNXR106129

250. Resistance-Nodulation-Cell Division (RND) TCDB:2.A.60.1.5
   S-glutathionyl-ethacrynic-acid [cytosol] + Bicarbonate [cytosol] + Leukotriene D4 ER [extracellular space] ⇌ S-glutathionyl-ethacrynic-acid [extracellular space] + Bicarbonate [extracellular space] + Leukotriene D4 ER [cytosol]
   MetaNetX MNXR106132

251. Resistance-Nodulation-Cell Division (RND) TCDB:2.A.60.1.5
   S-glutathionyl-ethacrynic-acid [cytosol] + Prostaglandin A1(1-) [extracellular space] + Bicarbonate [cytosol] ⇌ S-glutathionyl-ethacrynic-acid [extracellular space] + Prostaglandin A1(1-) [cytosol] + Bicarbonate [extracellular space]
   MetaNetX MNXR106156

252. Resistance-Nodulation-Cell Division (RND) TCDB:2.A.60.1.5
   S-glutathionyl-ethacrynic-acid [cytosol] + Prostaglandin A2 [extracellular space] + Bicarbonate [cytosol] ⇌ S-glutathionyl-ethacrynic-acid [extracellular space] + Prostaglandin A2 [cytosol] + Bicarbonate [extracellular space]
   MetaNetX MNXR106159

253. Resistance-Nodulation-Cell Division (RND) TCDB:2.A.60.1.5
   S-glutathionyl-ethacrynic-acid [cytosol] + Prostaglandin-b1 [extracellular space] + Bicarbonate [cytosol] ⇌ S-glutathionyl-ethacrynic-acid [extracellular space] + Prostaglandin-b1 [cytosol] + Bicarbonate [extracellular space]
   MetaNetX MNXR106162

254. Resistance-Nodulation-Cell Division (RND) TCDB:2.A.60.1.5
   S-glutathionyl-ethacrynic-acid [cytosol] + Prostaglandin-b2 [extracellular space] + Bicarbonate [cytosol] ⇌ S-glutathionyl-ethacrynic-acid [extracellular space] + Prostaglandin-b2 [cytosol] + Bicarbonate [extracellular space]
   MetaNetX MNXR106165

255. Resistance-Nodulation-Cell Division (RND) TCDB:2.A.60.1.5
   S-glutathionyl-ethacrynic-acid [cytosol] + Prostaglandin C1(1-) [extracellular space] + Bicarbonate [cytosol] ⇌ S-glutathionyl-ethacrynic-acid [extracellular space] + Prostaglandin C1(1-) [cytosol] + Bicarbonate [extracellular space]
   MetaNetX MNXR106168

256. Resistance-Nodulation-Cell Division (RND) TCDB:2.A.60.1.5
   S-glutathionyl-ethacrynic-acid [cytosol] + Prostaglandin-c2 [extracellular space] + Bicarbonate [cytosol] ⇌ S-glutathionyl-ethacrynic-acid [extracellular space] + Prostaglandin-c2 [cytosol] + Bicarbonate [extracellular space]
   MetaNetX MNXR106171

257. Resistance-Nodulation-Cell Division (RND) TCDB:2.A.60.1.5
   S-glutathionyl-ethacrynic-acid [cytosol] + Prostaglandin-d1 [extracellular space] + Bicarbonate [cytosol] ⇌ S-glutathionyl-ethacrynic-acid [extracellular space] + Prostaglandin-d1 [cytosol] + Bicarbonate [extracellular space]
   MetaNetX MNXR106174

258. Resistance-Nodulation-Cell Division (RND) TCDB:2.A.60.1.5
   S-glutathionyl-ethacrynic-acid [cytosol] + Bicarbonate [cytosol] + Prostaglandin D2 [extracellular space] ⇌ S-glutathionyl-ethacrynic-acid [extracellular space] + Bicarbonate [extracellular space] + Prostaglandin D2 [cytosol]
   MetaNetX MNXR106177

Subsystem: TRANSPORT, EXTRACELLULAR